HSH155 (SGD:S000004901)
Organism: Saccharomyces cerevisiae S288C
Type: Gene Ontology causal activity model

Annotated activities:
- HSH155 has mRNA binding [PMID 12773561]
- HSH155 acts in spliceosomal complex assembly [PMID 10688664]
- HSH155 acts in mRNA splicing, via spliceosome [PMID 16314500]
Other statements:
- HSH155 (part of U2 snRNP) [PMID 15565172]
- HSH155 (part of U2-type prespliceosome) [PMID 16618970]